Regulated entity: FBXL7
Type: protein
Organism: Homo sapiens
Identifier: Q9UJT9
Protein name: F-box/LRR-repeat protein 7

Curated causal relations that act on it:
1. FBXL18 (F-box/LRR-repeat protein 18) destabilizes FBXL7 by binding.
  Evidence (PMID 25654763; Mus musculus, MLE-12 cell): F-box protein Fbxl18 mediates polyubiquitylation and proteasomal degradation of the pro-apoptotic SCF subunit Fbxl7.. Here, we identified that an orphan F-box protein, Fbxl18, targets Fbxl7 for its polyubiquitylation and proteasomal degradation. Lys 109 within Fbxl7 is an essential acceptor site for ubiquitin conjugation by Fbxl18.
2. Cullin 1-RBX1-Skp1 (complex: RBX1, SKP1, CUL1) destabilizes FBXL7 by polyubiquitination at Lys109 (RLASRPQkEQASIDR).
  Evidence (PMID 25654763; Mus musculus, MLE-12 cell): F-box protein Fbxl18 mediates polyubiquitylation and proteasomal degradation of the pro-apoptotic SCF subunit Fbxl7.. Here, we identified that an orphan F-box protein, Fbxl18, targets Fbxl7 for its polyubiquitylation and proteasomal degradation. Lys 109 within Fbxl7 is an essential acceptor site for ubiquitin conjugation by Fbxl18.